Organism: Aspergillus aculeatus ATCC 16872
Core enzymes: HR-PKS, NRPS

Genes, in cluster order
- acrA (ASPACDRAFT_48; OJJ98486.1; 2436 aa, -): polyketide synthase AcrA
- acrC-1 (ASPACDRAFT_61993; OJJ98487.1; 429 aa, +): hydrolase AcrC-1
- acrC-2 (ASPACDRAFT_61993; OJJ98487.1; 225 aa, +): glutathione S-transferase AcrC-2
- MFS (ASPACDRAFT_1881869; OJJ98488.1; 554 aa, +): major facilitator superfamily transporter MFS
- ASPACDRAFT_1903457 (OJJ98489.1; 464 aa, +): aldehyde dehydrogenase ASPACDRAFT_1903457
- acrD (ASPACDRAFT_45003; OJJ98490.1; 500 aa, +): cytochrome P450 monooxygenase AcrD
- acrG (ASPACDRAFT_122283; OJJ98491.1; 374 aa, +): methyltransferase AcrG
- acrE (ASPACDRAFT_122285; OJJ98492.1; 593 aa, +): FAD-dependent monooxygenase AcrE
- acrR (ASPACDRAFT_122290; OJJ98493.1; 631 aa, +): transcription factor AcrR
- ASPACDRAFT_79887 (OJJ98494.1; 479 aa, +): amino acid transporter ASPACDRAFT_79887
- ASPACDRAFT_122294 (OJJ98495.1; 368 aa, +): 2OG-Fe(II)-dependent dioxygenase ASPACDRAFT_122294
- ASPACDRAFT_1857753 (OJJ98496.1; 655 aa, -): hypothetical protein ASPACDRAFT_1857753
- acrB (ASPACDRAFT_122295; OJJ98497.1; 1552 aa, -): nonribosomal peptide synthetase AcrB
- acrF (ASPACDRAFT_62004; OJJ98498.1; 494 aa, +): cytochrome P450 monooxygenase AcrF

References: PMID 32234543, doi:10.1016/j.fgb.2020.103378

The cluster makes acurin A (FunBGCs FBGC00277).